Reaction: D-Galactose + 1,2-Diacyl-3-beta-D-galactosyl-sn-glycerol (n-C16) = Digalactosyl-diacylglycerol(n-C16) + H2O
Not balanced or not checked.
Compounds:
- D-Galactose (MNXM1364488; biggM:gal), C6H12O6, charge 0, SMILES OC[C@H]1O[C@H](O)[C@H](O)[C@@H](O)[C@H]1O
- 1,2-Diacyl-3-beta-D-galactosyl-sn-glycerol (n-C16) (MNXM146470; biggM:mgdg160)
- Digalactosyl-diacylglycerol(n-C16) (MNXM147088; biggM:dgdg160)
- H2O (WATER; mnx:WATER), H2O, charge 0, SMILES [H]O[H]

The same reaction in each source database:
- BiGG: D-Galactose + 1,2-Diacyl-3-beta-D-galactosyl-sn-glycerol (n-C16) = H2O H2O + Digalactosyl-diacylglycerol(n-C16)

Names: Digalactosyl-diacylglycerol galactohydrolase (16:0/16:0)

Source identifiers: BiGG DGDGGH_PALM_PALM_c
MetaNetX MNXR155752
